# Cholinephosphotransferase 1 (CHPT1, UniProt Q8WUD6)

Organism: Homo sapiens
Cofactors: Magnesium
EC: 2.7.8.2

## Function
Catalyzes phosphatidylcholine biosynthesis from CDP-choline. It thereby plays a central role in the formation and maintenance of vesicular membranes.

## Reactions catalysed
CDP-Choline => PC(16:0/16:0) + DG(16:0/16:0/0:0)